# Coix fruit with involucre (Non-JPS)
KEGG drug D10238
Also called: Coicis fructus cum involucris; Adlay

## Properties
* Source: Coix lacryma-jobi

## Classification
* Risk category of Japanese OTC drugs > Third-class OTC drugs > Crude drugs > Adlay
* Crude drugs > Monocot plants > Poaceae (grass family)
* Drugs listed in the Japanese Pharmacopoeia > Crude drugs (non-JPS)

## Comment
* Poaceae (grass family) Adlay fruit and bract; Standards for non-pharmacopoeial crude drugs

## Cross-references
* PubChem: 163312269
